Reaction: AH2 + 17alpha-hydroxyprogesterone + O2 = acetate + A + androst-4-ene-3,17-dione + H2O
Not balanced or not checked.
Compounds:
- AH2 (MNXM1102421; seedM:cpd11610)
- 17alpha-hydroxyprogesterone (MNXM730450; chebi:17252), C21H30O3, charge 0, SMILES CC(=O)[C@@]1(O)CC[C@H]2[C@@H]3CCC4=CC(=O)CC[C@]4(C)[C@H]3CC[C@@]21C
- O2 (MNXM735438; chebi:15379), O2, charge 0, SMILES O=O
- acetate (MNXM26; chebi:30089), C2H3O2, charge -1, SMILES CC(=O)[O-]
- A (MNXM35; chebi:13193), H4*, charge 0, SMILES [H][*]([H])([H])[H]
- androst-4-ene-3,17-dione (MNXM730402; chebi:16422), C19H26O2, charge 0, SMILES C[C@]12CCC(=O)C=C1CC[C@@H]1[C@@H]2CC[C@]2(C)C(=O)CC[C@@H]12
- H2O (WATER; mnx:WATER), H2O, charge 0, SMILES [H]O[H]

The same reaction in each source database:
- ModelSEED: O2 + 17alpha-Hydroxyprogesterone + AH2 = H2O + Acetate + Androstenedione + A

Names: 17alpha-hydroxyprogesterone,hydrogen-donor:oxygen oxidoreductase (side-chain-cleaving, acetate-formig); 17alpha-hydroxylase/17,20-lyase; R08518
EC numbers: 1.14.99.9 (Transferred entry: 1.14.14.19)
Source identifiers: ModelSEED rxn12161
MetaNetX MNXR136797
